A biochemical reaction

## Equation
19-Oxoandrost-4-ene-3,17-dione + Oxygen + [Reduced NADPH---hemoprotein reductase] <=> Estrone + Formate + [Oxidized NADPH---hemoprotein reductase] + H2O

## Compounds
- H2O (C00001, H2O)
- Oxygen (C00007, O2)
- Formate (C00058, CH2O2)
- Estrone (C00468, C18H22O2)
- [Reduced NADPH---hemoprotein reductase] (C03024)
- [Oxidized NADPH---hemoprotein reductase] (C03161)
- 19-Oxoandrost-4-ene-3,17-dione (C05297, C19H24O3)

## Substrate-product pairs
- Estrone / 19-Oxoandrost-4-ene-3,17-dione (RC02649)

## Pathways
- Steroid hormone biosynthesis (map00140)
- Metabolic pathways (map01100)

## Modules
- C19/C18-Steroid hormone biosynthesis, pregnenolone => androstenedione => estrone (M00110)

The reaction described above: 19-oxoandrostenedione,NADPH---hemoprotein reductase:oxygen oxidoreductase (aromatizing, formate-forming)
KEGG reaction R02351

## Enzymes
- aromatase (EC 1.14.14.14)

## Orthologs
- aromatase (CYP19A, K07434): human CYP19A1

## Comment
- aromatase, ARO
- following after R04759

## Cross-references
- RHEA: 38210
